Pathway figure: Metabolic processes of FA in bacteria or fungi
Paper: The Antioxidant Properties, Metabolism, Application and Mechanism of Ferulic Acid in Medicine, Food, Cosmetics, Livestock and Poultry. Mengli Zheng, et al. Antioxidants (Basel). 2024 Jul;13(7). PMC11273498, F3

Caption: Metabolic processes of FA in bacteria or fungi. (A) Dihydroxylation; (B) restoration; (C) demethylation; (D) decarboxylation; (E) deacetylation. Fcs (this gene encodes feruloyl-CoA synthetase), ech (this gene encodes the enzyme enoyl-CoA hydratase/aldolase), and vdh (an enzyme that encodes vanilla dehydrogenase) refer to key genes in the coenzyme A-dependent β-free oxidation pathway. VanAB is a demethylase (the gene-encoding vanillic acid O-demethylase). The contents marked in purple are key genes in the metabolic pathway
